Vitamin K 3
Oryctolagus cuniculus, Comparative Toxicogenomics Database, MeSH D024483

Vitamin K 3 results in increased activity of protein:
- PNPLA8 (PMID 15153555)
